MNXR135262: Monoamide of a dicarboxylic acid amidohydrolase

Reaction: malonamic acid (MNXM149105) + H2O (WATER) = H(+) (MNXM1) + NH4(+) (MNXM729302) + malonate (MNXM730881)
Mass and charge balanced.
Compounds:
- malonamic acid (MNXM149105; chebi:43991), C3H5NO3, charge 0, SMILES NC(=O)CC(=O)O
- H2O (WATER; mnx:WATER), H2O, charge 0, SMILES [H]O[H]
- H(+) (MNXM1; mnx:PROTON), H, charge 1, SMILES [H+]
- NH4(+) (MNXM729302; chebi:28938), H4N, charge 1, SMILES [H][N+]([H])([H])[H]
- malonate (MNXM730881; chebi:15792), C3H2O4, charge -2, SMILES O=C([O-])CC(=O)[O-]
EC numbers: 3.5.1.3 (omega-amidase)

The same reaction in each source database:
- ModelSEED rxn06489 (Monoamide of a dicarboxylic acid amidohydrolase; R03804): H2O + Monoamide of a dicarboxylic acid = NH3 + Dicarboxylate
